Actomyosin contractile ring organization enabled by vgll4a Drer
GO-CAM causal activity model. Organism: Danio rerio.
Gene products: vgll4a

Activities:
1. activity of vgll4a [mutant phenotype: PMID 38444829]
   is causally upstream of or within epiboly [mutant phenotype: PMID 38444829]

2. activity of vgll4a [mutant phenotype: PMID 38444829]
   is causally upstream of or within actomyosin contractile ring organization [mutant phenotype: PMID 38444829]